phospholipid biosynthesis II (Kennedy pathway)

Organism: Saccharomyces cerevisiae S288C
Source: YeastPathways SGD 22.5

Steps:
1. ethanolamine + ATP => H+ + O-phosphoethanolamine + ADP (EC 2.7.1.82; ETHANOLAMINE-KINASE-RXN)
   enzyme: bifunctional choline kinase/ethanolamine kinase, encoded by CKI1 (YLR133W)
   enzyme: ethanolamine kinase, encoded by EKI1 (YDR147W)
2. H+ + O-phosphoethanolamine + CTP => CDP-ethanolamine + diphosphate (EC 2.7.7.14; 2.7.7.14-RXN)
   enzyme: phosphoethanolamine cytidyltransferase, encoded by ECT1 (YGR007W); evidence: PMID 8982874, 16807089
3. a 1,2-diacyl-sn-glycerol + CDP-ethanolamine => a phosphatidylethanolamine + CMP + H+ (EC 2.7.8.1; ETHANOLAMINEPHOSPHOTRANSFERASE-RXN)
   enzyme: ethanolaminephosphotransferase, encoded by EPT1 (YHR123W)

Genes (4): CKI1, EKI1, ECT1, EPT1

Identifier: PWY3O-259
Synonyms: CDP-ethanolamine pathway; phosphatidylethanolamine biosynthesis
Pathway class: Phospholipid Biosynthesis
Part of: superpathway of phospholipid biosynthesis; superpathway of phosphatidic acid and phospholipid biosynthesis
Linked pathways: a phosphatidylethanolamine -> superpathway of phosphatidic acid and phospholipid biosynthesis
References: PMID 16807089, 20503434, 17428789, 11294902, 21275641, 9370323, 17612623

Summary:
Phosphatidylethanolamine (PE) is a major structural component of cellular membranes and one of the most abundant phospholipids in eukaryotes. The roles of PE in the cell are many: it contributes to membrane architecture, influences the structure and activity of integral and peripheral membrane proteins, is required for mitochondrial function in yeast, and plays important roles in cell division and autophagy. In addition, PE donates the phosphoethanolamine required for the biosynthesis of glycosylphosphatidylinositol, a lipid anchor involved in attaching proteins to the cell surface.

In S. cerevisiae, the major route of PE synthesis involves the production and decarboxylation of phosphatidylserine. Alternatively, S. cerevisiae can synthesize PE from free ethanolamine via the CDP-ethanolamine branch of the Kennedy pathway. This route consists of three steps: 1) phosphorylation of ethanolamine to phosphoethanolamine by ethanolamine kinase (Eki1p) or choline kinase (Cki1p), 2) activation of phosphoethanolamine to CDP-ethanolamine by phosphoethanolamine cytidylyltransferase (Ect1p), and 3) transfer of a phosphoethanolamine moiety from CDP-ethanolamine to diacylglycerol by 1,2-diacylglycerol ethanolaminephosphotransferase (Ept1p). The other branch of the Kennedy pathway, the CDP-choline pathway, analogously incorporates choline into phosphatidylcholine (PC).

The Kennedy pathway is not essential in yeast. Nevertheless, it plays an important role in PE and PC synthesis when the preferred de novo pathways are disrupted or repressed. This stands in contrast to mammalian cells, where the Kennedy pathway represents the major route of synthesis and is essential for mammalian development.

References: [PMID 20503434][PMID 17428789][PMID 11294902][PMID 21275641][PMID 9370323][PMID 17612623]
